Curated lipid reactions of one Homo sapiens enzyme (SwissLipids):

- 1 UDP-alpha-D-glucuronate + 1 testosterone => 1 H+ + 1 testosterone 17-O-(beta-D-glucuronate) + 1 UDP [RHEA:52457]
- 1 UDP-alpha-D-glucuronate + 1 17beta-estradiol => 1 UDP + 1 17beta-estradiol 17-O-(beta-D-glucuronate) + 1 H+ [RHEA:52465]
- 1 17beta-hydroxy-5alpha-androstan-3-one + 1 UDP-alpha-D-glucuronate => 1 H+ + 1 UDP + 1 5alpha-dihydrotestosterone 17-O-(beta-D-glucuronate) [RHEA:53001]

Together, these records describe UGT2B17 (UDP-glucuronosyltransferase 2B17, O75795), Homo sapiens.